Reaction: 2 Fe(II)-[cytochrome b5] (MNXM1090125) + (9Z,12Z,15Z)-octadecatrienoyl-containing glycerolipid (MNXM15936) + O2 (MNXM735438) = 2 Fe(III)-[cytochrome b5] (MNXM1090126) + a (9Z,11E,13E,15Z)-octadecatetraenoyl-containing glycerolipid (MNXM146710) + 2 H2O (WATER)
Not balanced or not checked.
Compounds:
- Fe(II)-[cytochrome b5] (MNXM1090125; rheaG:10438)
- (9Z,12Z,15Z)-octadecatrienoyl-containing glycerolipid (MNXM15936; chebi:90078), C18H29O*, charge 0, SMILES [*]C(=O)CCCCCCC/C=C\C/C=C\C/C=C\CC
- O2 (MNXM735438; chebi:15379), O2, charge 0, SMILES O=O
- Fe(III)-[cytochrome b5] (MNXM1090126; rheaG:10439)
- a (9Z,11E,13E,15Z)-octadecatetraenoyl-containing glycerolipid (MNXM146710; chebi:88251), C18H27O*, charge 0, SMILES [*]C(=O)CCCCCCC/C=C\C=C\C=C\C=C/CC
- H2O (WATER; mnx:WATER), H2O, charge 0, SMILES [H]O[H]

The same reaction in each source database:
- Rhea: (9Z,12Z,15Z)-octadecatrienoyl-containing glycerolipid + 2 Fe(II)-[cytochrome b5] + O2 + 2 H(+) = a (9Z,11E,13E,15Z)-octadecatetraenoyl-containing glycerolipid + 2 Fe(III)-[cytochrome b5] + 2 H2O

Names: Delta(12) acyl-lipid conjugase (11E,13E-forming)
EC numbers: 1.14.19.33 (Delta(12) acyl-lipid conjugase (11E,13E-forming))
Source identifiers: Rhea 46372
MetaNetX MNXR168860
